UDP-alpha-D-galactose:1,2-diacyl-sn-glycerol 3-beta-D-galactosyltransferase
KEGG reaction R02691

Equation:
UDP-alpha-D-galactose + 1,2-Diacyl-sn-glycerol <=> UDP + 1,2-Diacyl-3-beta-D-galactosyl-sn-glycerol

Compounds:
* UDP (C00015, C9H14N2O12P2)
* UDP-alpha-D-galactose (C00052, C15H24N2O17P2)
* 1,2-Diacyl-sn-glycerol (C00641, C5H6O5R2)
* 1,2-Diacyl-3-beta-D-galactosyl-sn-glycerol (C03692, C11H16O10R2)

Substrate-product pairs:
* UDP / UDP-alpha-D-galactose (RC00005)
* 1,2-Diacyl-sn-glycerol / 1,2-Diacyl-3-beta-D-galactosyl-sn-glycerol (RC00059)

Pathways:
* Glycerolipid metabolism (map00561)
* Metabolic pathways (map01100)

Enzymes:
* monogalactosyldiacylglycerol synthase (EC 2.4.1.46)

Orthologs:
* 1,2-diacylglycerol 3-beta-galactosyltransferase (MGD, K03715): Arabidopsis MGDC, MGD1, MGD2

Cross-references:
* RHEA: 14948
